Curated chemical-gene interactions, Comparative Toxicogenomics Database (part 6 of 12)
Organism: Homo sapiens

- [[Coal results in increased abundance of the compound] which results in increased abundance of Air Pollutants] which results in decreased expression of FAHD1 mRNA (PMID 26468118)
- [the compound results in increased abundance of Air Pollutants] which results in increased expression of FAM161A mRNA (PMID 38245732)
- [the compound results in increased abundance of Air Pollutants] which results in decreased expression of FAM171B mRNA (PMID 38245732)
- [the compound results in increased abundance of Air Pollutants] which results in increased expression of FAM174A mRNA (PMID 38245732)
- [the compound results in increased abundance of Air Pollutants] which results in increased expression of FAM187A mRNA (PMID 38245732)
- [the compound results in increased abundance of Air Pollutants] which results in increased expression of FAM216A mRNA (PMID 38245732)
- [the compound results in increased abundance of Air Pollutants] which results in increased expression of FAM216B mRNA (PMID 38245732)
- [the compound results in increased abundance of Air Pollutants] which results in increased expression of FAM227A mRNA (PMID 38245732)
- [the compound results in increased abundance of Air Pollutants] which results in increased expression of FAM229B mRNA (PMID 38245732)
- [the compound results in increased abundance of Air Pollutants] which results in increased expression of FAM27C mRNA (PMID 38245732)
- [the compound results in increased abundance of Air Pollutants] which results in decreased expression of FAM3C mRNA (PMID 38245732)
- [[Coal results in increased abundance of the compound] which results in increased abundance of Air Pollutants] which results in increased expression of FAM47E mRNA (PMID 26468118)
- [the compound results in increased abundance of Air Pollutants] which results in increased expression of FAM47E mRNA (PMID 38245732)
- Decitabine inhibits the reaction [the compound results in decreased expression of FAM66C mRNA] (PMID 21095227)
- [the compound results in increased abundance of Air Pollutants] which results in increased expression of FAM81A mRNA (PMID 38245732)
- [the compound results in increased abundance of Air Pollutants] which results in increased expression of FAM81B mRNA (PMID 38245732)
- [the compound results in increased abundance of Air Pollutants] which results in decreased expression of FAM83B mRNA (PMID 38245732)
- [the compound results in increased abundance of Air Pollutants] which results in increased expression of FAM83D mRNA (PMID 38245732)
- [the compound results in increased abundance of Air Pollutants] which results in increased expression of FAM86B1 mRNA (PMID 38245732)
- [the compound results in increased abundance of Air Pollutants] which results in decreased expression of FAM88F mRNA (PMID 38245732)
- [the compound results in increased abundance of Air Pollutants] which results in decreased expression of FAM91A1 mRNA (PMID 38245732)
- [the compound results in increased abundance of Air Pollutants] which results in increased expression of FANCM mRNA (PMID 38245732)
- [the compound results in increased abundance of Air Pollutants] which results in increased expression of FANK1 mRNA (PMID 38245732)
- [the compound results in increased abundance of Air Pollutants] which results in increased expression of FARSA mRNA (PMID 38245732)
- [the compound results in increased abundance of Air Pollutants] which results in decreased expression of FAU mRNA (PMID 38245732)
- [the compound results in increased abundance of Air Pollutants] which results in decreased expression of FAXDC2 mRNA (PMID 38245732)
- [[Coal results in increased abundance of the compound] which results in increased abundance of Air Pollutants] which results in increased expression of FBLIM1 mRNA (PMID 26468118)
- [the compound results in increased abundance of Air Pollutants] which results in decreased expression of FBLN1 mRNA (PMID 38245732)
- [the compound results in increased abundance of Air Pollutants] which results in increased expression of FBXL12 mRNA (PMID 38245732)
- [the compound results in increased abundance of Air Pollutants] which results in increased expression of FBXO15 mRNA (PMID 38245732)
- [the compound results in increased abundance of Air Pollutants] which results in decreased expression of FBXO2 mRNA (PMID 38245732)
- [the compound results in increased abundance of Air Pollutants] which results in increased expression of FBXO36 mRNA (PMID 38245732)
- [the compound results in increased abundance of Air Pollutants] which results in decreased expression of FBXO48 mRNA (PMID 38245732)
- [the compound results in increased abundance of Air Pollutants] which results in decreased expression of FBXW11 mRNA (PMID 38245732)
- [the compound results in increased abundance of Air Pollutants] which results in increased expression of FBXW9 mRNA (PMID 38245732)
- [the compound results in increased abundance of Air Pollutants] which results in increased expression of FCGBP mRNA (PMID 38245732)
- [[Coal results in increased abundance of the compound] which results in increased abundance of Air Pollutants] which results in increased expression of FCGR2A mRNA (PMID 26468118)
- Decitabine inhibits the reaction [the compound results in decreased expression of FCGR3A mRNA] (PMID 21095227)
- [the compound results in increased abundance of Air Pollutants] which results in decreased expression of FERMT1 mRNA (PMID 38245732)
- [[Coal results in increased abundance of the compound] which results in increased abundance of Air Pollutants] which results in decreased expression of FEZ2 mRNA (PMID 26468118)
- [the compound results in increased abundance of Air Pollutants] which results in increased expression of FGF14-AS2 mRNA (PMID 38245732)
- [the compound results in increased abundance of Air Pollutants] which results in decreased expression of FGFRL1 mRNA (PMID 38245732)
- [the compound results in increased abundance of Air Pollutants] which results in increased expression of FHAD1 mRNA (PMID 38245732)
- [the compound results in increased abundance of Air Pollutants] which results in decreased expression of FIBIN mRNA (PMID 38245732)
- [the compound results in increased abundance of Air Pollutants] which results in decreased expression of FKBP3 mRNA (PMID 38245732)
- [the compound results in increased abundance of Air Pollutants] which results in increased expression of FLACC1 mRNA (PMID 38245732)
- [the compound results in increased abundance of Air Pollutants] which results in decreased expression of FLRT3 mRNA (PMID 38245732)
- Decitabine inhibits the reaction [the compound results in decreased expression of FMN2 mRNA] (PMID 21095227)
- [the compound results in increased abundance of Air Pollutants] which results in decreased expression of FMO2 mRNA (PMID 38245732)
- [the compound results in increased abundance of Air Pollutants] which results in decreased expression of FMR1 mRNA (PMID 38245732)
- [the compound results in increased abundance of Air Pollutants] which results in decreased expression of FN1 mRNA (PMID 38245732)
- [[Coal results in increased abundance of the compound] which results in increased abundance of Air Pollutants] which results in increased expression of FOLR3 mRNA (PMID 26468118)
- [the compound results in increased abundance of Air Pollutants] which results in increased expression of FOXJ1 mRNA (PMID 38245732)
- [the compound results in increased abundance of Air Pollutants] which results in decreased expression of FOXN3 mRNA (PMID 38245732)
- [the compound results in increased abundance of Air Pollutants] which results in increased expression of FOXO3 mRNA (PMID 38245732)
- [the compound results in increased abundance of Air Pollutants] which results in decreased expression of FRMD4B mRNA (PMID 38245732)
- [the compound results in increased abundance of Air Pollutants] which results in decreased expression of FRS2 mRNA (PMID 38245732)
- [[Coal results in increased abundance of the compound] which results in increased abundance of Air Pollutants] which results in increased expression of FSAF1 mRNA (PMID 26468118)
- [the compound results in increased abundance of Air Pollutants] which results in decreased expression of FSTL3 mRNA (PMID 38245732)
- [the compound results in increased abundance of Air Pollutants] which results in increased expression of FTH1 mRNA (PMID 38245732)
- [the compound results in increased abundance of Air Pollutants] which results in increased expression of FUZ mRNA (PMID 38245732)
- [the compound results in increased abundance of Air Pollutants] which results in decreased expression of FYB1 mRNA (PMID 38245732)
- [[Coal results in increased abundance of the compound] which results in increased abundance of Air Pollutants] which results in decreased expression of FZD6 mRNA (PMID 26468118)
- [the compound results in increased abundance of Air Pollutants] which results in decreased expression of FZD6 mRNA (PMID 38245732)
- [[Coal results in increased abundance of the compound] which results in increased abundance of Air Pollutants] which results in increased expression of G0S2 mRNA (PMID 26468118)
- [the compound results in increased abundance of Air Pollutants] which results in decreased expression of G0S2 mRNA (PMID 38245732)
- [[Coal results in increased abundance of the compound] which results in increased abundance of Air Pollutants] which results in decreased expression of G2E3 mRNA (PMID 26468118)
- [the compound results in increased abundance of Air Pollutants] which results in decreased expression of GABRP mRNA (PMID 38245732)
- [[Coal results in increased abundance of the compound] which results in increased abundance of Air Pollutants] which results in increased expression of GALK1 mRNA (PMID 26468118)
- [the compound results in increased abundance of Air Pollutants] which results in increased expression of GALNS mRNA (PMID 38245732)
- [the compound results in increased abundance of Air Pollutants] which results in decreased expression of GALNT1 mRNA (PMID 38245732)
- [the compound results in increased abundance of Air Pollutants] which results in increased expression of GALNT7 mRNA (PMID 38245732)
- [[Coal results in increased abundance of the compound] which results in increased abundance of Air Pollutants] which results in decreased expression of GANC mRNA (PMID 26468118)
- [the compound results in increased abundance of Air Pollutants] which results in increased expression of GAS2L2 mRNA (PMID 38245732)
- [the compound results in increased abundance of Air Pollutants] which results in decreased expression of GAS5 mRNA (PMID 38245732)
- [the compound results in increased abundance of Air Pollutants] which results in decreased expression of GATM mRNA (PMID 38245732)
- [the compound results in increased abundance of Air Pollutants] which results in decreased expression of GBA1 mRNA (PMID 38245732)
- [the compound results in increased abundance of Air Pollutants] which results in decreased expression of GBP3 mRNA (PMID 38245732)
- [the compound results in increased abundance of Air Pollutants] which results in decreased expression of GCA mRNA (PMID 38245732)
- [the compound results in increased abundance of Air Pollutants] which results in decreased expression of GCH1 mRNA (PMID 38245732)
- [[Coal results in increased abundance of the compound] which results in increased abundance of Air Pollutants] which results in decreased expression of GCLC mRNA (PMID 26468118)
- [the compound results in increased abundance of Air Pollutants] which results in increased expression of GFUS mRNA (PMID 38245732)
- [the compound results in increased abundance of Air Pollutants] which results in increased expression of GGA1 mRNA (PMID 38245732)
- [the compound results in increased abundance of Air Pollutants] which results in increased expression of GIHCG mRNA (PMID 38245732)
- [the compound results in increased abundance of Air Pollutants] which results in decreased expression of GIN1 mRNA (PMID 38245732)
- [the compound results in increased abundance of Air Pollutants] which results in decreased expression of GINM1 mRNA (PMID 38245732)
- [the compound results in increased abundance of Air Pollutants] which results in decreased expression of GINS1 mRNA (PMID 38245732)
- Decitabine inhibits the reaction [the compound results in decreased expression of GIT2 mRNA] (PMID 21095227)
- [the compound results in increased abundance of Air Pollutants] which results in increased expression of GIT2 mRNA (PMID 38245732)
- Decitabine inhibits the reaction [the compound results in decreased expression of GJB3 mRNA] (PMID 21095227)
- [the compound results in increased abundance of Air Pollutants] which results in increased expression of GLB1L2 mRNA (PMID 38245732)
- Decitabine inhibits the reaction [the compound results in decreased expression of GLDC mRNA] (PMID 21095227)
- [the compound results in increased abundance of Air Pollutants] which results in increased expression of GLT8D1 mRNA (PMID 38245732)
- [the compound results in increased abundance of Air Pollutants] which results in decreased expression of GMFB mRNA (PMID 38245732)
- [the compound results in increased abundance of Air Pollutants] which results in decreased expression of GMNN mRNA (PMID 38245732)
- [the compound results in increased abundance of Air Pollutants] which results in increased expression of GMPPB mRNA (PMID 38245732)
- [the compound results in increased abundance of Air Pollutants] which results in decreased expression of GNAI1 mRNA (PMID 38245732)
- [the compound results in increased abundance of Air Pollutants] which results in decreased expression of GNG10 mRNA (PMID 38245732)
- [the compound results in increased abundance of Air Pollutants] which results in decreased expression of GOLGA2 mRNA (PMID 38245732)
- [the compound results in increased abundance of Air Pollutants] which results in increased expression of GON7 mRNA (PMID 38245732)
- [the compound results in increased abundance of Air Pollutants] which results in decreased expression of GOT1 mRNA (PMID 38245732)
- [the compound results in increased abundance of Air Pollutants] which results in increased expression of GPAA1 mRNA (PMID 38245732)
- [[Coal results in increased abundance of the compound] which results in increased abundance of Air Pollutants] which results in decreased expression of GPBP1 mRNA (PMID 26468118)
- [the compound results in increased abundance of Air Pollutants] which results in increased expression of GPC1 mRNA (PMID 38245732)
- [[Coal results in increased abundance of the compound] which results in increased abundance of Air Pollutants] which results in decreased expression of GPD2 mRNA (PMID 26468118)
- [the compound results in increased abundance of Air Pollutants] which results in increased expression of GPI mRNA (PMID 38245732)
- [[Coal results in increased abundance of the compound] which results in increased abundance of Air Pollutants] which results in decreased expression of GPN1 mRNA (PMID 26468118)
- [the compound results in increased abundance of Air Pollutants] which results in increased expression of GPR108 mRNA (PMID 38245732)
- [the compound results in increased abundance of Air Pollutants] which results in increased expression of GPR162 mRNA (PMID 38245732)
- [the compound results in increased abundance of Air Pollutants] which results in decreased expression of GPR37 mRNA (PMID 38245732)
- [the compound results in increased abundance of Air Pollutants] which results in decreased expression of GPR87 mRNA (PMID 38245732)
- Decitabine inhibits the reaction [the compound results in decreased expression of GPRC5A mRNA] (PMID 21095227)
- Decitabine inhibits the reaction [the compound results in decreased expression of GPRC5B mRNA] (PMID 21095227)
- [the compound results in increased abundance of Air Pollutants] which results in increased expression of GPX2 mRNA (PMID 38245732)
- Decitabine inhibits the reaction [the compound results in decreased expression of GRID1 mRNA] (PMID 21095227)
- [the compound results in increased abundance of Air Pollutants] which results in decreased expression of GRIN1 mRNA (PMID 38245732)
- [the compound results in increased abundance of Air Pollutants] which results in increased expression of GRWD1 mRNA (PMID 38245732)
- Decitabine inhibits the reaction [the compound results in decreased expression of GSN mRNA] (PMID 21095227)
- GSTM1 affects the susceptibility to the compound (PMID 19464563)
- [GSTM1 polymorphism co-treated with the compound] affects the abundance of S-phenyl-N-acetylcysteine (PMID 21300142)
- [the compound results in increased abundance of Air Pollutants] which results in decreased expression of GTF2A1 mRNA (PMID 38245732)
- [[Coal results in increased abundance of the compound] which results in increased abundance of Air Pollutants] which results in decreased expression of GTPBP10 mRNA (PMID 26468118)
- [[Coal results in increased abundance of the compound] which results in increased abundance of Air Pollutants] which results in decreased expression of GXYLT1 mRNA (PMID 26468118)
- [the compound results in increased abundance of Air Pollutants] which results in increased expression of H1-0 mRNA (PMID 38245732)
- [the compound results in increased abundance of Air Pollutants] which results in increased expression of H1-10 mRNA (PMID 38245732)
- Decitabine inhibits the reaction [the compound results in decreased expression of H19 mRNA] (PMID 21095227)
- [the compound results in increased abundance of Air Pollutants] which results in increased expression of H19 mRNA (PMID 38245732)
- Decitabine inhibits the reaction [the compound results in decreased expression of H2AB3 mRNA] (PMID 21095227)
- [the compound results in increased abundance of Air Pollutants] which results in decreased expression of H2AC14 mRNA (PMID 38245732)
- [the compound results in increased abundance of Air Pollutants] which results in increased expression of H2AC17 mRNA (PMID 38245732)
- [[Coal results in increased abundance of the compound] which results in increased abundance of Air Pollutants] which results in increased expression of H2AP mRNA (PMID 26468118)
- [the compound results in increased abundance of Air Pollutants] which results in increased expression of H2BC11 mRNA (PMID 38245732)
- [the compound results in increased abundance of Air Pollutants] which results in increased expression of H2BC4 mRNA (PMID 38245732)
- [[Coal results in increased abundance of the compound] which results in increased abundance of Air Pollutants] which results in decreased expression of H3C6 mRNA (PMID 26468118)
- Decitabine inhibits the reaction [the compound results in decreased expression of H4C14 mRNA] (PMID 21095227)
- [[Coal results in increased abundance of the compound] which results in increased abundance of Air Pollutants] which results in increased expression of H4C7 mRNA (PMID 26468118)
- [the compound results in increased abundance of Air Pollutants] which results in decreased expression of HACD2 mRNA (PMID 38245732)
- [the compound results in increased abundance of Air Pollutants] which results in increased expression of HAGH mRNA (PMID 38245732)
- [the compound results in increased abundance of Air Pollutants] which results in increased expression of HAGHL mRNA (PMID 38245732)
- [the compound results in increased abundance of Air Pollutants] which results in increased expression of HBB mRNA (PMID 38245732)
- [the compound results in increased abundance of Air Pollutants] which results in decreased expression of HBEGF mRNA (PMID 38245732)
- [the compound results in increased abundance of Particulate Matter] which results in increased expression of HBEGF mRNA (PMID 31944254)
- Decitabine inhibits the reaction [the compound results in decreased expression of HCFC1R1 mRNA] (PMID 21095227)
- [the compound results in increased abundance of Air Pollutants] which results in increased expression of HCG14 mRNA (PMID 38245732)
- [the compound results in increased abundance of Air Pollutants] which results in decreased expression of HCP5 mRNA (PMID 38245732)
- benzyloxycarbonylleucyl-leucyl-leucine aldehyde inhibits the reaction [the compound results in increased degradation of and results in decreased expression of HDAC2 protein] (PMID 18421014)
- Curcumin inhibits the reaction [the compound results in decreased activity of HDAC2 protein] (PMID 18421014)
- Curcumin inhibits the reaction [the compound results in increased degradation of and results in decreased expression of HDAC2 protein] (PMID 18421014)
- the compound results in increased degradation of and results in decreased expression of HDAC2 protein (PMID 18421014)
- [[Coal results in increased abundance of the compound] which results in increased abundance of Air Pollutants] which results in increased expression of HDDC3 mRNA (PMID 26468118)
- [the compound results in increased abundance of Air Pollutants] which results in decreased expression of HEATR3 mRNA (PMID 38245732)
- [[Coal results in increased abundance of the compound] which results in increased abundance of Air Pollutants] which results in decreased expression of HERC6 mRNA (PMID 26468118)
- Decitabine inhibits the reaction [the compound results in decreased expression of HERC6 mRNA] (PMID 21095227)
- [the compound results in increased abundance of Air Pollutants] which results in decreased expression of HERC6 mRNA (PMID 38245732)
- [the compound results in increased abundance of Air Pollutants] which results in increased expression of HES6 mRNA (PMID 38245732)
- [the compound results in increased abundance of Air Pollutants] which results in increased expression of HHLA2 mRNA (PMID 38245732)
- [[Coal results in increased abundance of the compound] which results in increased abundance of Air Pollutants] which results in decreased expression of HIBADH mRNA (PMID 26468118)
- [the compound results in increased abundance of Air Pollutants] which results in decreased expression of HIF1A mRNA (PMID 38245732)
- [the compound results in increased abundance of Air Pollutants] which results in decreased expression of HLA-A mRNA (PMID 38245732)
- [the compound results in increased abundance of Air Pollutants] which results in decreased expression of HLA-B mRNA (PMID 38245732)
- [the compound results in increased abundance of Air Pollutants] which results in decreased expression of HLA-C mRNA (PMID 38245732)
- [the compound results in increased abundance of Air Pollutants] which results in decreased expression of HLA-F mRNA (PMID 38245732)
- [the compound results in increased abundance of Air Pollutants] which results in increased expression of HM13 mRNA (PMID 38245732)
- [the compound results in increased abundance of Air Pollutants] which results in decreased expression of HMGA2 mRNA (PMID 38245732)
- [the compound results in increased abundance of Air Pollutants] which results in increased expression of HMGB3 mRNA (PMID 38245732)
- [the compound results in increased abundance of Air Pollutants] which results in increased expression of HMGN5 mRNA (PMID 38245732)
- Selegiline inhibits the reaction [the compound analog results in increased expression of HMOX1 protein] (PMID 28108387)
- Staurosporine inhibits the reaction [the compound analog results in increased expression of HMOX1 protein] (PMID 28108387)
- [the compound results in increased abundance of Air Pollutants] which results in decreased expression of HNMT mRNA (PMID 38245732)
- [the compound results in increased abundance of Air Pollutants] which results in decreased expression of HNRNPA0 mRNA (PMID 38245732)
- [the compound results in increased abundance of Air Pollutants] which results in increased expression of HOATZ mRNA (PMID 38245732)
- HOTAIR mutant form inhibits the reaction [the compound analog results in increased expression of POU5F1 protein] (PMID 25447409)
- HOTAIR mutant form inhibits the reaction [the compound analog results in increased expression of PROM1 mRNA] (PMID 25447409)
- HOTAIR mutant form inhibits the reaction [the compound analog results in increased expression of VIM protein] (PMID 25447409)
- STAT3 mutant form inhibits the reaction [the compound analog results in increased expression of HOTAIR mRNA] (PMID 25447409)
- [[Coal results in increased abundance of the compound] which results in increased abundance of Air Pollutants] which results in increased expression of HOXA9 mRNA (PMID 26468118)
- Decitabine inhibits the reaction [the compound results in decreased expression of HRH4 mRNA] (PMID 21095227)
- [the compound results in increased abundance of Air Pollutants] which results in increased expression of HS3ST1 mRNA (PMID 38245732)
- [the compound results in increased abundance of Air Pollutants] which results in increased expression of HS3ST6 mRNA (PMID 38245732)
- [the compound results in increased abundance of Air Pollutants] which results in decreased expression of HS6ST1 mRNA (PMID 38245732)
- [the compound results in increased abundance of Air Pollutants] which results in increased expression of HSF1 mRNA (PMID 38245732)
- [the compound results in increased abundance of Air Pollutants] which results in decreased expression of HSPA13 mRNA (PMID 38245732)
- [the compound results in increased abundance of Air Pollutants] which results in increased expression of HSPA5 mRNA (PMID 38245732)
- [the compound results in increased abundance of Air Pollutants] which results in increased expression of HSPB1 mRNA (PMID 38245732)
- [the compound results in increased abundance of Air Pollutants] which results in increased expression of HSPBP1 mRNA (PMID 38245732)
- [the compound results in increased abundance of Air Pollutants] which results in decreased expression of HSPG2 mRNA (PMID 38245732)
- [the compound results in increased abundance of Air Pollutants] which results in increased expression of HSPH1 mRNA (PMID 38245732)
- [the compound results in increased abundance of Air Pollutants] which results in increased expression of HYDIN mRNA (PMID 38245732)
- [the compound results in increased abundance of Air Pollutants] which results in increased expression of HYI mRNA (PMID 38245732)
- [the compound results in increased abundance of Air Pollutants] which results in increased expression of HYLS1 mRNA (PMID 38245732)
- [[Coal results in increased abundance of the compound] which results in increased abundance of Air Pollutants] which results in decreased expression of IAH1 mRNA (PMID 26468118)
- [[Coal results in increased abundance of the compound] which results in increased abundance of Air Pollutants] which results in decreased expression of IBTK mRNA (PMID 26468118)
- 1,10-phenanthroline affects the reaction [the compound results in increased expression of ICAM1 protein] (PMID 15560890)
- [the compound results in increased abundance of Air Pollutants] which results in decreased expression of ICAM1 mRNA (PMID 38245732)
- [the compound results in increased abundance of Air Pollutants] which results in decreased expression of ID1 mRNA (PMID 38245732)
- [the compound results in increased abundance of Air Pollutants] which results in decreased expression of ID3 mRNA (PMID 38245732)
- [the compound results in increased abundance of Air Pollutants] which results in decreased expression of ID4 mRNA (PMID 38245732)
- [the compound results in increased abundance of Air Pollutants] which results in increased expression of IDH2 mRNA (PMID 38245732)
- [the compound results in increased abundance of Air Pollutants] which results in decreased expression of IDI2 mRNA (PMID 38245732)
- [the compound results in increased abundance of Air Pollutants] which results in increased expression of IER2 mRNA (PMID 38245732)
- [the compound results in increased abundance of Air Pollutants] which results in decreased expression of IER3IP1 mRNA (PMID 38245732)
- [the compound results in increased abundance of Air Pollutants] which results in decreased expression of IER5L mRNA (PMID 38245732)
- Decitabine inhibits the reaction [the compound results in decreased expression of IFI27 mRNA] (PMID 21095227)
- [the compound results in increased abundance of Air Pollutants] which results in decreased expression of IFI27 mRNA (PMID 38245732)
- [[Coal results in increased abundance of the compound] which results in increased abundance of Air Pollutants] which results in decreased expression of IFI44 mRNA (PMID 26468118)
- [the compound results in increased abundance of Air Pollutants] which results in decreased expression of IFI44 mRNA (PMID 38245732)
- [the compound results in increased abundance of Air Pollutants] which results in decreased expression of IFI44L mRNA (PMID 38245732)
- [the compound results in increased abundance of Air Pollutants] which results in decreased expression of IFI6 mRNA (PMID 38245732)
- [the compound results in increased abundance of Air Pollutants] which results in decreased expression of IFIT3 mRNA (PMID 38245732)
- [the compound results in increased abundance of Air Pollutants] which results in decreased expression of IFITM1 mRNA (PMID 38245732)
- [the compound results in increased abundance of Air Pollutants] which results in decreased expression of IFITM2 mRNA (PMID 38245732)
- [the compound results in increased abundance of Air Pollutants] which results in decreased expression of IFITM3 mRNA (PMID 38245732)
- the compound inhibits the reaction [Poly I-C results in increased expression of IFNB1 mRNA] (PMID 28572013, 35817128)
- the compound inhibits the reaction [Poly I-C results in increased expression of IFNG mRNA] (PMID 28572013)
- the compound inhibits the reaction [Poly I-C results in increased expression of IFNL1 mRNA] (PMID 35817128)
- [the compound results in increased abundance of Air Pollutants] which results in increased expression of IFT122 mRNA (PMID 38245732)
- [the compound results in increased abundance of Air Pollutants] which results in increased expression of IFT22 mRNA (PMID 38245732)

Compound: Smoke (MeSH D012906)
